EC 5.4.99.5: chorismate mutase (BRENDA) (part 3 of 6)
Reaction: chorismate = prephenate

Protein in Bacillus subtilis: strain 23 and its derivatives have 3 distinct enzyme species: CM1, CM2, and CM3. Strain 168 has only the CM3 form. Enzyme forms CM1 and CM2 may represent different aggregation states involving at least one common subunit [Lorence 1967]; monofunctional enzyme [Gray 1990]; aroH (P19080) [Ladner 2000, Kast 2000, Ishida 2006, Ishida 2010, Burschowsky 2014]; studied in [Gamper 2000, Mandal 2003, Marti 2004, Ranaghan 2004, Szefczyk 2004, Marti 2005, Claeyssens 2011]; aroH (P19080) (There are four published structures of the Bacillus subtilis wild-type chroismate mutase (CM) with Protein Data Bank (PDB) codes 1COM, 2CHS, 2CHT, and 1DBF) [Crehuet 2007]; aroH (P19080), aroA (P39912) (aroA (P39912): bifunctional enzyme, catalyzes reactions of EC 2.5.1.54 and EC 5.4.99.5) [Pratap 2017]
Reaction and mechanism in Bacillus subtilis: Chorismate = prephenate (Wild-type-reaction: Arg63, Arg116, Arg7, and Tyr108 required for the relative orientation of the substrate at the active site, the structural rearrangement in the Glu78-Arg90-substrate controls the strength of the hydrogen bonds. The hydrogen bonds connecting the Glu78-Arg90-substrate cooperatively control the stability of TS relative to the ES complex and the positive charge on Arg90 polarizes the substrate in the TS region to gain more electrostatic stabilization. Method: electron quantum chemical calculations by fragment molecular orbital (FMO) method. The structural refinement and reaction path search are performed by the ab initio QM/MM treatment. Usage of the AMBER standard parameter set (parm.96) for the MM force-field calculations. Reaction path search: On the basis of the gas-phase IRC (intrinsic reaction coordinate) profile of chorismate isomerization, the linear reaction path is calculated first) [Ishida 2006]; Chorismate = prephenate (The active site of the enzyme which is found in a pocket formed by two different chains is shown. Applying the TPS method of Chandler and co-workers to study the chorismate to prephenate reaction) [Crehuet 2007]
Natural substrates and products in Bacillus subtilis: Chorismate -> Prephenate (biosynthesis of aromatic amino acids) [Ladner 2000, Gamper 2000]; Chorismate -> Prephenate (shikimate pathway in bacteria, fungi and higher plants that leads to tyrosine and phenylalanine) [Mandal 2003]; Chorismate -> Prephenate [Marti 2004, Ranaghan 2004, Szefczyk 2004, Marti 2005, Ishida 2006, Crehuet 2007, Claeyssens 2011, Burschowsky 2014, Pratap 2017]; Chorismate -> Prephenate (first committed step in the biosynthesis of the aromatic amino acids tyrosine and phenylalanine in bacteria, fungi and higher plants) [Kast 2000]
Substrates and products in Bacillus subtilis: Chorismate -> Prephenate [Lorence 1967, Gray 1990, Ladner 2000, Gamper 2000, Mandal 2003, Kast 2000, Ishida 2010]; carbachorismate -> carbaprephenate [Marti 2004]; The enzymatic reaction is considered to proceed via a pericyclic transition state [Ishida 2006]
Activators (+) in Bacillus subtilis: Most essential residue in BsCM is Arg90, the lack of Arg90 leads to a charge loss of catalytic activity. Two important catalytic roles of Arg90: one is to control the relative stability of the substrate through the collective hydrogen-bonding network in the Glu78-Arg90-substrate, and the other is to polarize the substrate at the appropriate location on the reaction path to gain the maximum electrostatic stabilisation factor for TSS [Ishida 2006]
Inhibitors (-) in Bacillus subtilis: chorismate (strain WB672, inhibition above 2 mM) [Lorence 1967]; (1R,3R,5S)-3-carboxy-1-hydroxy-2-oxabicyclo[3.3.1]non-6-ene-5-carboxylate [Mandal 2003]; (1S,3R,5R)-1-hydroxy-5-nitro-2-oxabicyclo[3.3.1]non-6-ene-3-carboxylic acid [Mandal 2003]; (1S,3S,5R)-1-hydroxy-5-nitro-2-oxabicyclo[3.3.1]non-6-ene-3-carboxylic acid [Mandal 2003]; oxabicyclic dicarboxylic acid (transition state analogon, competitive inhibition) [Kast 2000]; chlorogenic acid (CGA, a structural analogue of chorismic acid, is an inhibitor of chorismate mutase, type II regulatory domain (BsCM_2). It binds to BsCM_2 with a higher affinity than chorismate. Similar to BsCM_2, in BsAroH, the chlorogenic acid's position is shifted from the transition state analogue position. The chlorogenic acid interacts with residues Arg63, Val73, Thr74 from one chain and Arg7, Arg90, Val114, Leu115, and Arg116 from the adjacent chain; CGA, a structural analogue of chorismic acid, is an inhibitor of chorismate mutase, type II regulatory domain (BsCM_2). It binds to BsCM_2 with a higher affinity than chorismate. The BsCM_2-CGA structure has several residues in alternate conformations. His73 exists as alternative conformation in both the chains. At active site S1, the chlorogenic acid makes hydrogen bonds with the side chain of Arg27, Lys38, Gln86, and the main chain atoms of Arg45, Asp47, and Phe79 of chain B. The ligand molecule also interacts with Lys38, Arg50, and Lys80 of chain B, and Arg10 of chain A through water bridge formation. However, at active site S2, along with the above interactions, the ligand forms a direct hydrogen bond with Lys80 and an additional water bridge-mediated hydrogen bond with Gln86 of chain A) [Pratap 2017]; the similarity of chlorogenic acid's interaction with both monofunctional chorismate mutases BsAroH and BsCM_2 may result in similar binding to both proteins; the similarity of chlorogenic acid's interaction with both monofunctional chorismate mutases BsAroH and BsCM_2 may result in similar binding to both proteins [Pratap 2017]
Ki in Bacillus subtilis: 0.00032 mM for (1S,3R,5R)-1-hydroxy-5-nitro-2-oxabicyclo[3.3.1]non-6-ene-3-carboxylic acid (30°C, pH 7.5, wild-type) [Mandal 2003]; 0.001 mM for (1R,3R,5S)-3-carboxy-1-hydroxy-2-oxabicyclo[3.3.1]non-6-ene-5-carboxylate (30°C, pH 7.5, wild-type) [Mandal 2003]; 0.0029 mM for (1S,3R,5R)-1-hydroxy-5-nitro-2-oxabicyclo[3.3.1]non-6-ene-3-carboxylic acid (30°C, pH 7.5, mutant DELTA117-127) [Mandal 2003]; 0.051 mM for (1R,3R,5S)-3-carboxy-1-hydroxy-2-oxabicyclo[3.3.1]non-6-ene-5-carboxylate (30°C, pH 7.5, mutant DELTA117-127) [Mandal 2003]; 0.23 mM for (1S,3S,5R)-1-hydroxy-5-nitro-2-oxabicyclo[3.3.1]non-6-ene-3-carboxylic acid (30°C, pH 7.5, wild-type) [Mandal 2003]; for oxabicyclic dicarboxylic acid (>> 1 mM mutant C88S/R90K) [Kast 2000]; 0.003 mM for oxabicyclic dicarboxylic acid (30°C, pH 7, wild-type) [Kast 2000]; 0.004 mM for oxabicyclic dicarboxylic acid (30°C, pH 7, mutant R90G) [Kast 2000]; 1.1 mM for oxabicyclic dicarboxylic acid (30°C, pH 7, mutant C88K/R90S) [Kast 2000]
KM in Bacillus subtilis: 1 mM for chorismate (strain WB672) [Lorence 1967]; 2.6 mM for chorismate (strain 168) [Lorence 1967]; 0.1 mM for chorismate [Gray 1990]; 0.081 mM for chorismate (30°C, pH 7.5, wild-type, with 4 mM substrate) [Gamper 2000]; 3.9 mM for chorismate (30°C, pH 7.5, mutant DELTA118-127, with 5.8 mM substrate) [Gamper 2000]; 4 mM for chorismate (30°C, pH 7.5, mutant DELTA119-127/D118N, with 5.8 mM substrate) [Gamper 2000]; 4.1 mM for chorismate (30°C, pH 7.5, mutant DELTA118-127, with 3.4 mM substrate) [Gamper 2000]; 9.3 mM for chorismate (30°C, pH 7.5, mutant DELTA117-127, with 3.8 mM substrate) [Gamper 2000]; 15 mM for chorismate (30°C, pH 7.5, mutant DELTA118-127/K111N/A112S/V113N, with 4 mM substrate) [Gamper 2000]; 16 mM for chorismate (30°C, pH 7.5, mutant DELTA118-127/R116L/P117T, with 3.9 mM substrate) [Gamper 2000]; 0.074 mM for chorismate (wild-type) [Mandal 2003]; 9.6 mM for chorismate (DELTA 117-127) [Mandal 2003]; 0.067 mM for chorismate (30°C, pH 7, wild-type) [Kast 2000]; 0.15 mM for chorismate (30°C, pH 7, mutant R90G) [Kast 2000]; 1.9 mM for chorismate (30°C, pH 7, mutant C88K/R90S) [Kast 2000]; 4.3 mM for chorismate (30°C, pH 7, mutant C88S/R90K) [Kast 2000]; Michaelis-Menten kinetics [Pratap 2017]; 0.067 mM for chorismate (pH 7.5, 37°C, recombinant AroH) [Pratap 2017]; 1.514 mM for chorismate (pH 7.5, 37°C, recombinant BsCM_2) [Pratap 2017]
kcat in Bacillus subtilis: 50 s-1 for chorismate [Gray 1990]; 22 s-1 for chorismate (30°C, pH 7.5, mutant DELTA118-127, with 5.8 mM substrate) [Gamper 2000]; 23 s-1 for chorismate (30°C, pH 7.5, mutant DELTA119-127/D118N, with 5.8 mM substrate) [Gamper 2000]; 24 s-1 for chorismate (30°C, pH 7.5, mutant DELTA118-127, with 3.4 mM substrate) [Gamper 2000]; 26 s-1 for chorismate (30°C, pH 7.5, mutant DELTA117-127, with 3.8 mM substrate and DELTA 118-127/R116L/P117T, with 3.9 mM substrate) [Gamper 2000]; 30 s-1 for chorismate (30°C, pH 7.5, mutant DELTA118-127/K111N/A112S/V113N, with 4 mM substrate) [Gamper 2000]; 47 s-1 for chorismate (30°C, pH 7.5, wild-type, with 4 mM substrate) [Gamper 2000]; 2-8 s-1 for chorismate (mutant DELTA117-127) [Mandal 2003]; 41 s-1 for chorismate (wild-type) [Mandal 2003]; 0.0003 s-1 for chorismate (30°C, pH 7, mutant R90G) [Kast 2000]; 0.29 s-1 for chorismate (30°C, pH 7, mutant C88S/R90K) [Kast 2000]; 0.32 s-1 for chorismate (30°C, pH 7, mutant C88K/R90S) [Kast 2000]; 46 s-1 for chorismate (30°C, pH 7, wild-type) [Kast 2000]; R90Cit 10E4-fold decrease in the catalytic activity of kcat. R90K 10E4-fold decrease in the catalytic activity of kcat/Km is obtained [Ishida 2006]; 0.78 s-1 for chorismate (pH 7.5, 37°C, recombinant BsCM_2) [Pratap 2017]; 46 s-1 for chorismate (pH 7.5, 37°C, recombinant AroH) [Pratap 2017]
kcat/KM in Bacillus subtilis: 1.94 mM-1 s-1 for chorismate (pH 7.5, 37°C, recombinant BsCM_2) [Pratap 2017]; 686.6 mM-1 s-1 for chorismate (pH 7.5, 37°C, recombinant AroH) [Pratap 2017]
Specific activity in Bacillus subtilis: 200 µmol/min/mg [Gray 1990]; 210 µmol/min/mg (recombinant enzyme) [Gray 1990]; Activation Energies in the enzyme reactions by AMBER and FMO calculations for wild-type and mutants are shown. These results are potential energy, not free energy [Ishida 2006]
Function in Bacillus subtilis: malfunction (mutant Arg90Cit, a sluggish variant of Bacillus subtilis chorismate mutase, in which a cationic active-site arginine is replaced by a neutral citrulline, is a poor catalyst even though it effectively preorganizes chorismate for the reaction) [Burschowsky 2014]; physiological function (the enzyme catalyzes the rearrangement of chorismate to prephenate. Calculations have predicted the decisive factor in chorismate mutase catalysis to be ground state destabilization rather than transition state stabilization) [Burschowsky 2014]; evolution (the N-terminal domain of DAHPS from Bacillus subtilis is homologous to the AroQ class of chorismate mutase, type II. Bacillus subtilis also contains a monofunctional AroH class of chorismate mutase situated downstream of the shikimate pathway) [Pratap 2017]; AroH molecular docking, using crystal structure of BsAroH, PDB ID 2CHT, overview [Pratap 2017]; structural basis of ligand binding into the active site of AroQ class of chorismate mutase from crystal structure analysis, conformational flexibility of active site loop, overview. Molecular dynamics results show that helix H2' undergoes uncoiling at the first turn and increases the mobility of loop L1'. The side chains of Arg45, Phe46, Arg52 and Lys76 undergo conformational changes, which may play an important role in DAHPS regulation by the formation of the domain-domain interface. BsCM_2 active site architecture and its regulatory role, molecular dynamics simulation, overview [Pratap 2017]; physiological function (in Bacillus subtilis, the N-terminal domain of the bifunctional 3-deoxy-D-arabino-heptulosonate-7-phosphate-synthase (DAHPS), the first enzyme of the shikimate pathway, belongs to an AroQ class of chorismate mutase and is functionally homologous to the downstream AroH class chorismate mutase. BsCM_2 has a regulatory function in the bifunctional DAHPS enzyme, regulation of DAHPS enzyme activity by the CM2 domain, overview) [Pratap 2017]; physiological function (in Bacillus subtilis, the N-terminal domain of the bifunctional 3-deoxy-D-arabino-heptulosonate-7-phosphate-synthase (DAHPS), the first enzyme of the shikimate pathway, belongs to an AroQ class of chorismate mutase and is functionally homologous to the downstream AroH class chorismate mutase. BsCM_2 may also have a regulatory function in the bifunctional DAHPS enzyme) [Pratap 2017]
Variants in Bacillus subtilis: DELTA117-127 (large increase in KM and slower turnover relative to wild-type enzyme) [Gamper 2000]; DELTA118-127 (large increase in KM and slower turnover relative to wild-type enzyme) [Gamper 2000]; DELTA118-127/K111N/A112S/V113N (large increase in KM and slower turnover relative to wild-type enzyme) [Gamper 2000]; DELTA118-127/R116L/P117T (large increase in KM and slower turnover relative to wild-type enzyme) [Gamper 2000]; DELTA119-127/D118N (large increase in KM and slower turnover relative to wild-type enzyme) [Gamper 2000]; R90Q (complete inactivation of enzyme) [Gamper 2000]; DELTA117-127 (lower turnover and lower KM than wild-type enzyme) [Mandal 2003]; C88K/R90S (lower activity than wild-type enzyme) [Kast 2000]; C88S/R90K (lower activity than wild-type enzyme) [Kast 2000]; R90A (no activity detectable) [Kast 2000]; R90G (very low activity) [Kast 2000]; C75S (viscosity-insensitive) [Marti 2005]; R90K (The ES, TS, and product structures of the mutants are determined based on the wild-type structure. The hydrogen-bond lengths of the mutants differ from the wild-type. The two mutants chemical reaction progresses in a similar way. No large geometrical changes in and around the active site along the reaction path: only a small rearrangement of the hydrogen-bond sites. As for Lys90/Cit90 mutant reactions, no large conformational change is observed in the overall protein structure except for the geometries around the mutation point. Although the catalytic activity of R90K is inferior to that of the wild-type, the enzymatic mechanism of the R90K mutant is similar to the wild-type. The main anticatalytic factor of R90Cit mutant is the ES stabilization as a result of destabilizing the substrate by the surrounding electrostatic field because of the mutated enzyme. Therefore the TS stabilization mechanism of the Cit90 mutant is quite different from that of the wild-type BsCM) [Ishida 2006]; mutant Arg90Cit, a sluggish variant of Bacillus subtilis chorismate mutase, in which a cationic active-site arginine is replaced by a neutral citrulline, is a poor catalyst even though it effectively preorganizes chorismate for the reaction [Burschowsky 2014]
Subunits in Bacillus subtilis: dimer (2 * 14500, SDS-PAGE) [Gray 1990]; trimer (alpha3, crystallization studies) [Ladner 2000]; dimer (in the BsCM_2-chlorogenic acid structure, two active sites, S1 and S2, are located at the interface of two monomers) [Pratap 2017]
Molecular weight in Bacillus subtilis: 75000 Da (enzyme form CM1, gel filtration) [Lorence 1967]; 140000 Da (chorismate mutase/prephenate dehydratase, enzyme form CM2, gel filtration) [Lorence 1967]; 14500 Da (2 * 14500, SDS-PAGE) [Gray 1990]
pH optimum in Bacillus subtilis: 6.6 [Lorence 1967]; 8.9 (high activity strain WB672) [Lorence 1967]; 7.5 (assay at) [Pratap 2017]
Temperature optimum in Bacillus subtilis: 37 °C (assay at) [Pratap 2017]
Thermal stability in Bacillus subtilis: 60 °C (14 min, strain 168, stable) [Lorence 1967]; 60 °C (10 min, strain 672, 90% loss of activity) [Lorence 1967]
Crystal structure in Bacillus subtilis: hanging drop vapor-diffusion method at room temperature and high ionic strength, orthorhombic space group P212121 with a: 52.2 A, b: 83.8 A, c: 86.0 A, nine sulfate ions, five glycerol molecules, 424 water molecules [Ladner 2000]; crystal structures of double mutants C88S/R90K and C88K/R90S, hanging drop vapour diffusion method at room temperature, space group R3 with a and b: 82.6 A and c: 42.8 A [Kast 2000]; Performance of molecular dynamics simulations for the three enzyme-ligand complexes(CHOR,PRE and TSA) in addition to the TPS calculations. 8-hydroxy-2-oxa-bicyclo[3.3.1]non-6-ene-3,5-dicarboxylic acid as a TSA. The principal component analysis (PCA) to analyze structures is used [Crehuet 2007]; purified recombinant wild-type enzyme, hanging drop vapor diffusion technique, mixing of 0.001 ml of 3 mM protein in 10 mM Tris buffer, pH 7.5, 2 mM DTT, and 0.125 mM EDTA with 0.001 ml of reservoir solution containing 100 mM malic acid, Mes, Tris (MMT buffer) (in molar ratios of 1:2:2, respectively), pH 6.0, 100-150 mM MgCl2, 25% w/v PEG 1000, and 0.3 mM NaN3, at 20°C, 4-5 days, X-ray diffraction structure determination and analysis at resolution at 1.59 A resolution, molecular replacement using crystal structure PDB ID 1DBF as search model. Purified recombinant mutant enzyme Arg90Cit free or complexed with either substrate, product, or a transition state analogue, hanging drop vapor diffusion technique, mixing of 750 nl of 3 mM protein in 20 mM Tris, pH 8.0, 0.6 mM PMSF, 0.3 mM NaN3 with 750 nl of reservoir solution 100 mM MMT buffer pH 6.0, 50-150 mM CaCl2, 24-26% w/v PEG 1000, and 0.3 mM NaN3, at 20°C, 3-4 days, X-ray diffraction structure determination and analysis at resolution at 1.61-1.80 A resolution, modeling [Burschowsky 2014]; purified recombinant enzyme AroQ (BsCM_2) in complex with citrate and chlorogenic acid, sitting drop vapor diffusion method, mixing of 0.001 ml of 18 mg/ml protein in 25 mM Tris-HCl, pH 7.5, and 50 mM NaCl, with 0.001 ml of reservoir solution containing 1 M ammonium sulphate, 0.1 M potassium sodium tartrate, and 0.1 M sodium citrate, pH 5.8, 20°C, 15 days, X-ray diffraction structure determination and analysis at 1.9 A and 1.8 A resolution, respectively, molecular replacement using the structure of the N-terminal CM domain of bifunctional DAHPS from Listeria monocytogens (PDB ID 3NVT) as template [Pratap 2017]; structure of N-terminal domain AroQ in complex with citrate and chlorogenic acid at 1.9 A and 1.8 A resolution, respectively. Helix H2' undergoes uncoiling at the first turn and increases the mobility of loop L1'. The side chains of Arg45, Phe46, Arg52 and Lys76 undergo conformational changes, which may play an important role in DAHPS regulation by the formation of the domain-domain interface. Chlorogenic acid binds with a higher affinity than chorismate [Pratap 2017]
Cloning in Bacillus subtilis: expression in Escherichia coli [Gray 1990, Ladner 2000, Gamper 2000]; overexpression in Escherichia coli [Mandal 2003, Kast 2000]; recombinant expression of enzyme BsCM in Escherichia coli strain KA13 [Burschowsky 2014]; recombinant expression of His-tagged enzyme in Escherichia coli strain BL21(DE3), subcloning in Escherichia coli strain DH5alpha [Pratap 2017]
Purification in Bacillus subtilis: recombinant enzyme BsCM from Escherichia coli strain KA13 [Burschowsky 2014]; recombinant His-tagged enzyme from Escherichia coli strain BL21(DE3) by nickel affinity chromatography, gel filtration, and ultrafiltration [Pratap 2017]
Names used in Bacillus subtilis: chorismate mutase [Ladner 2000, Gamper 2000, Mandal 2003, Marti 2004, Kast 2000, Ranaghan 2004, Szefczyk 2004, Marti 2005, Crehuet 2007]; BsCM [Gamper 2000, Mandal 2003, Marti 2004, Kast 2000, Ranaghan 2004, Marti 2005, Ishida 2006, Burschowsky 2014]; CM [Ranaghan 2004]; Bacillus subtilis chorismate mutase [Ishida 2006]; AroA [Pratap 2017]; AroH [Pratap 2017]; AroQ [Pratap 2017]; BsAroH [Pratap 2017]; BsCM_2 [Pratap 2017]; CM type 2 [Pratap 2017]

Protein in Arabidopsis thaliana: cytosolic and plastidic isoenzyme [Eberhard 1996]; studied in [Eberhard 1993]; CM1 (P42738), CM3 (Q9C544), CM2 (Q9S7H4) [Kroll 2017, Westfall 2014]
Natural substrates and products in Arabidopsis thaliana: Chorismate -> ? (the existence of a cytosolic isoenzyme in addition to the plastidic isoenzyme implies that either a cytosolic pathway, partial or complete, for the biosynthesis of Phe and Tyr exists, or that prephenate, originating from chorismate in the cytosol, is utilized for the synthesis of metabolites other than these two aromatic amino acids) [Eberhard 1996]; Chorismate -> ? (plastidic isoenzyme is elicitor-inducible and pathogen-inducible) [Eberhard 1996]; Chorismate -> ? (catalyzes the first step in the branch of the shikimate pathway which leads to the aromatic amino acids, Phe and Tyr) [Eberhard 1993]; Chorismate -> Prephenate [Kroll 2017, Westfall 2014]
Substrates and products in Arabidopsis thaliana: Chorismate -> Prephenate [Eberhard 1996, Eberhard 1993]; Chorismate -> Prephenate (interactions with charged residues in the active site distort chorismate into a reactive transition state that leads to prephenate) [Kroll 2017]
Activators (+) in Arabidopsis thaliana: L-Trp (plastidic isoenzyme is activated, cytosolic isoenzyme is inactive) [Eberhard 1996]; cysteine [Kroll 2017, Westfall 2014]; histidine [Kroll 2017, Westfall 2014]; isozyme AtCM3 is unaltered by either phenylalanine or tyrosine but is activated by tryptophan, histidine, and cysteine [Kroll 2017]; tryptophan [Kroll 2017, Westfall 2014]; although AtCM2 contains the putative regulatory effector binding domain, phenylalanine, tyrosine, and tryptophan do not affect its activity [Westfall 2014]; tryptophan (activates about 3fold) [Westfall 2014]
Inhibitors (-) in Arabidopsis thaliana: L-Phe (plastidic isoenzyme is inhibited, cytosolic enzyme not) [Eberhard 1996]; L-Tyr (plastidic isoenzyme is inhibited, cytosolic enzyme not) [Eberhard 1996]; although AtCM2 contains the putative regulatory effector binding domain, phenylalanine, tyrosine, and tryptophan do not affect its activity [Westfall 2014]; phenylalanine (model of the AtCM1x02phenylalanine complex including residues Arg79-Val290 and Val307-Asp340, the phenylalanine ligand, and 83 waters, inhibits about 20fold) [Westfall 2014]; tyrosine (inhibits about 20fold) [Westfall 2014]
KM in Arabidopsis thaliana: steady-state kinetics, isozyme AtCM1 shows Michaelis-Menten kinetics. Effect of aromatic amino acids on wild-type and mutant AtCM1, overview [Westfall 2014]; steady-state kinetics, isozyme AtCM2, shows Michaelis-Menten kinetics [Westfall 2014]; steady-state kinetics, isozyme AtCM3 displays positive cooperativity with a Hill coefficient of 2.1, indicating that substrate binding at one active site of the homodimer enhanced interaction at the second active site [Westfall 2014]; 0.15 mM for chorismate (recombinant enzyme, pH 8.0, temperature not specified in the publication) [Westfall 2014]; 0.55 mM for chorismate (recombinant enzyme, pH 8.0, temperature not specified in the publication) [Westfall 2014]; 1.1 mM for chorismate (recombinant enzyme, pH 8.0, temperature not specified in the publication) [Westfall 2014]
kcat in Arabidopsis thaliana: 13 s-1 for chorismate (pH 8.0, temperature not specified in the publication, recombinant enzyme) [Kroll 2017]; 16 s-1 for chorismate (pH 8.0, temperature not specified in the publication, recombinant enzyme) [Kroll 2017]; 39 s-1 for chorismate (pH 8.0, temperature not specified in the publication, recombinant enzyme) [Kroll 2017]; 13 s-1 for chorismate (recombinant enzyme, pH 8.0, temperature not specified in the publication) [Westfall 2014]; 16.1 s-1 for chorismate (recombinant enzyme, pH 8.0, temperature not specified in the publication) [Westfall 2014]; 38.7 s-1 for chorismate (recombinant enzyme, pH 8.0, temperature not specified in the publication) [Westfall 2014]
kcat/KM in Arabidopsis thaliana: 11.8 mM-1 s-1 for chorismate (recombinant enzyme, pH 8.0, temperature not specified in the publication) [Westfall 2014]; 29.27 mM-1 s-1 for chorismate (recombinant enzyme, pH 8.0, temperature not specified in the publication) [Westfall 2014]; 258 mM-1 s-1 for chorismate (recombinant enzyme, pH 8.0, temperature not specified in the publication) [Westfall 2014]
Function in Arabidopsis thaliana: evolution (analysis of evolution of allosteric regulation in plant chorismate mutases) [Kroll 2017]; evolution (analysis of evolution of allosteric regulation in plant chorismate mutases. Phylogentically, the AtCM3-like clade is found only in the Brassicaceae, which suggests a possible specialized role for this enzyme in those plants) [Kroll 2017]; metabolism (anthranilate synthase competes with chorismate mutase for chorismate for the tryptophan biosynthetic pathway. The two enzymes of this branch point are reciprocally regulated by feedback activation and/or inhibition in higher plants. For example, tryptophan inhibits anthranilate synthase and activates chorismate mutase to avoid build up of the amino acid) [Kroll 2017]; physiological function (chorismate lies at the metabolic branch point of aromatic amino acid biosynthesis, where chorismate mutase catalyzes the pericyclic Claisen rearrangement of chorismate into prephenate in the first committed step of phenylalanine and tyrosine biosynthesis. The cytosolic chorismate mutase isozyme AtCM2 is unregulated) [Kroll 2017]; physiological function (chorismate lies at the metabolic branch point of aromatic amino acid biosynthesis, where chorismate mutase catalyzes the pericyclic Claisen rearrangement of chorismate into prephenate in the first committed step of phenylalanine and tyrosine biosynthesis. The plastid-localized chorismate mutase isozyme AtCM1 is allosterically regulated. The allosterically regulated chorismate mutases are repressed by tyrosine and phenylalanine and are activated by tryptophan. The aromatic amino acids bind an effector site on the enzyme and regulate the ability of chorismate to bind at the active site for catalysis) [Kroll 2017]; physiological function (chorismate lies at the metabolic branch point of aromatic amino acid biosynthesis, where chorismate mutase catalyzes the pericyclic Claisen rearrangement of chorismate into prephenate in the first committed step of phenylalanine and tyrosine biosynthesis. The plastid-localized chorismate mutase isozyme AtCM3 is allosterically regulated. The allosterically regulated chorismate mutases are repressed by tyrosine and phenylalanine and are activated by tryptophan. The aromatic amino acids bind an effector site on the enzyme and regulate the ability of chorismate to bind at the active site for catalysis) [Kroll 2017]; the crystal structure of AtCM1 in complex with tyrosine and phenylalanine identifies differences in the effector sites of the allosterically regulated yeast enzyme and the other two Arabidopsis isoforms. The catalytic efficiency (kcat/Km) of AtCM2 is 11 and 22fold higher than that of AtCM1 and AtCM3, respectively. This results from a combination of a more rapid turnover rate and a lower Km value for chorismate displayed by AtCM2 compared with the other two isoforms. Two catalytic residues (Arg229 and Lys240 in AtCM1) are invariant across the AtCM isoforms. These two basic residues are essential for substrate binding, orient the two negatively charged carboxylic acids of chorismate, and provide transition state stabilization during catalysis [Westfall 2014]
Function in Arabidopsis thaliana: physiological function (AtCM2 is a nonallosteric form) [Westfall 2014]; physiological function (isozyme AtCM1 is alosterically regulated) [Westfall 2014]; physiological function (isozyme AtCM3 is alosterically regulated) [Westfall 2014]
Localisation in Arabidopsis thaliana: cytosol [Eberhard 1996, Kroll 2017, Westfall 2014]; plastid [Eberhard 1996]; chloroplast [Kroll 2017, Westfall 2014]
Variants in Arabidopsis thaliana: D132G (site-directed mutagenesis, the mutant enzyme kinetically resembles isozyme AtCM1, it retains activation by tryptophan, although to a lesser extent than observed with wild-type AtCM3) [Westfall 2014]; G149A (site-directed mutagenesis, the mutation eliminates the effector action of both phenylalanine and tyrosine) [Westfall 2014]; G149D (site-directed mutagenesis, the mutation eliminates the effector action of both phenylalanine and tyrosine) [Westfall 2014]; G213A (site-directed mutagenesis, mutation in effector binding site, the mutation eliminates the effect of aromatic amino acids on enzymatic activity) [Westfall 2014]; G213P (site-directed mutagenesis, mutation in effector binding site, the mutation eliminates the effect of aromatic amino acids on enzymatic activity) [Westfall 2014]; H145Q (site-directed mutagenesis, mutation in effector binding site, the mutation has varyring effects on the EC50 values for the aromatic amino acid effectors but does not change either positive or negative effects on enzymatic activity) [Westfall 2014]; generation of the expression construct N-terminally hexahistidine-tagged AtCM1 lacking the plastid localization peptide, AtCM1DELTA66 [Westfall 2014]; R79k (site-directed mutagenesis, mutation in effector binding site, the mutation has varyring effects on the EC50 values for the aromatic amino acid effectors but does not change either positive or negative effects on enzymatic activity) [Westfall 2014]; V217T (site-directed mutagenesis, mutation in effector binding site) [Westfall 2014]
Subunits in Arabidopsis thaliana: homodimer (2 * 32600, recombinant enzyme, SDS-PAGE) [Westfall 2014]
Molecular weight in Arabidopsis thaliana: 60000 Da (about, recombinant enzyme, gel filtration) [Westfall 2014]
pH optimum in Arabidopsis thaliana: 8 (assay at) [Kroll 2017, Westfall 2014]
Crystal structure in Arabidopsis thaliana: purified recombinant detagged wild-type enzyme in complex with phenylalanine or tyrosine, hanging drop vapordiffusion method, mixing 0f 0.001 ml of 9 mg/ml protein in 25 mM HEPES, pH 7.5, and 100 mM NaCl, with 0.001 ml of reservoir solution containing 30% PEG 400, 0.1 M HEPES, pH 7.5, 0.2 M MgCl2, and 1 mM of either phenylalanine or tyrosine, X-ray diffraction structure determination and analysis at 2.30-2.45 A resolution, molecular replacement using yeast chorismate mutase structure, PDB ID 4CSM, as a search model [Westfall 2014]
Cloning in Arabidopsis thaliana: expression in Escherichia coli [Eberhard 1996]; sequence comparisons [Kroll 2017]; AtCM1, sequence comparisons, recombinant expression of N-terminally His6-tagged wild-type and mutant enzymes in Escherichia coli strain Rosetta II (DE3) [Westfall 2014]; AtCM3, sequence comparisons, recombinant expression of N-terminally His6-tagged wild-type and mutant enzymes in Escherichia coli strain Rosetta II (DE3) [Westfall 2014]; recombinant His6-tagged wild-type enzyme from Escherichia coli strain Rosetta II (DE3) by nickel affinity chromatography, tag cleavage with thrombin, dialysis, benzamidine/nickel affinity chromatography, and gel filtration [Westfall 2014]
Purification in Arabidopsis thaliana: AtCM1, sequence comparisons, recombinant expression of N-terminally His6-tagged wild-type and mutant enzymes in Escherichia coli strain Rosetta II (DE3) [Westfall 2014]; recombinant His6-tagged wild-type and mutant enzymes from Escherichia coli strain Rosetta II (DE3) by nickel affinity chromatography, tag cleavage with thrombin, dialysis, benzamidine/nickel affinity chromatography, and gel filtration [Westfall 2014]
Names used in Arabidopsis thaliana: AtCM1 [Kroll 2017, Westfall 2014]; AtCM2 [Kroll 2017, Westfall 2014]; AtCM3 [Kroll 2017, Westfall 2014]

References:
[Lorence 1967] Lorence, J.H.; Nester, E.W. Multiple molecular forms of chorismate mutase in Bacillus subtilis (1967), Biochemistry, 6, 1541-1553.
[Eberhard 1996] Eberhard, J.; Ehrler, T.T.; Epple, P.; Felix, G.; Raesecke, H.R.; Amrhein, N.; Schmid, J. Cytosolic and plastidic chorismate mutase isoenzymes from Arabidopsis thaliana: molecular characterization and enzymatic properties (1996), Plant J., 10, 815-821.
[Gray 1990] Gray, J.V.; Golinelli-Pimpaneau, B.; Knowles, J.R. Monofunctional chorismate mutase from Bacillus subtilis: purification of the protein, molecular cloning of the gene, and overexpression of the gene product in Escherichia coli (1990), Biochemistry, 29, 376-383.
[Eberhard 1993] Eberhard, J.; Raesecke, H.R.; Schmid, J.; Amrhein, N. Cloning and expression in yeast of a higher plant chorismate mutase. Molecular cloning, sequencing of the cDNA and characterization of the Arabidopsis thaliana enzyme expressed in yeast (1993), FEBS Lett., 334, 233-236.
[Ladner 2000] Ladner, J.E.; Reddy, P.; Davis, A.; Tordova, M.; Howard, A.J.; Gilliland, G.L. The 1.30 A resolution structure of the Bacillus subtilis chorismate mutase catalytic homotrimer (2000), Acta Crystallogr. Sect. D, 56, 673-683.
[Gamper 2000] Gamper, M.; Hilvert, D.; Kast, P. Probing the role of the C-terminus of Bacillus subtilis chorismate mutase by a novel random protein-termination strategy (2000), Biochemistry, 39, 14087-14094.
[Mandal 2003] Mandal, A.; Hilvert, D. Charge optimization increases the potency and selectivity of a chorismate mutase inhibitor (2003), J. Am. Chem. Soc., 125, 5598-5599.
[Marti 2004] Marti, S.; Andres, J.; Moliner, V.; Silla, E.; Tunon, I.; Bertran, J. A comparative study of claisen and cope rearrangements catalyzed by chorismate mutase. An insight into enzymatic efficiency: transition state stabilization or substrate preorganization? (2004), J. Am. Chem. Soc., 126, 311-319.
[Kast 2000] Kast, P.; Grisostomi, C.; Chen, I.A.; Li, S.; Krengel, U.; Xue, Y.; Hilvert, D. A strategically positioned cation is crucial for efficient catalysis by chorismate mutase (2000), J. Biol. Chem., 275, 36832-36838.
[Ranaghan 2004] Ranaghan, K.E.; Mulholland, A.J. Conformational effects in enzyme catalysis: QM/MM free energy calculation of the 'NAC' contribution in chorismate mutase (2004), Chem. Commun. (Camb.), 2004, 1238-1239.
[Szefczyk 2004] Szefczyk, B.; Mulholland, A.J.; Ranaghan, K.E.; Sokalski, W.A. Differential transition-state stabilization in enzyme catalysis: quantum chemical analysis of interactions in the chorismate mutase reaction and prediction of the optimal catalytic field (2004), J. Am. Chem. Soc., 126, 16148-16159.
[Marti 2005] Marti, S.; Moliner, V.; Tunon, I.; Williams, I.H. Computing kinetic isotope effects for chorismate mutase with high accuracy. A new DFT/MM strategy (2005), J. Phys. Chem. B, 109, 3707-3710.
[Ishida 2006] Ishida, T.; Fedorov, D.G.; Kitaura, K. All electron quantum chemical calculation of the entire enzyme system confirms a collective catalytic device in the chorismate mutase reaction (2006), J. Phys. Chem. B, 110, 1457-1463.
[Crehuet 2007] Crehuet, R.; Field, M.J. A transition path sampling study of the reaction catalyzed by the enzyme chorismate mutase (2007), J. Phys. Chem. B, 111, 5708-5718.
[Ishida 2010] Ishida, T. Effects of point mutation on enzymatic activity: Correlation between protein electronic structure and motion in chorismate mutase reaction (2010), J. Am. Chem. Soc., 132, 7104-7118.
[Claeyssens 2011] Claeyssens, F.; Ranaghan, K.E.; Lawan, N.; Macrae, S.J.; Manby, F.R.; Harvey, J.N.; Mulholland, A.J. Analysis of chorismate mutase catalysis by QM/MM modelling of enzyme-catalysed and uncatalysed reactions (2011), Org. Biomol. Chem., 9, 1578-1590.
[Kroll 2017] Kroll, K.; Holland, C.K.; Starks, C.M.; Jez, J.M. Evolution of allosteric regulation in chorismate mutases from early plants (2017), Biochem. J., 474, 3705-3717 .
[Westfall 2014] Westfall, C.S.; Xu, A.; Jez, J.M. Structural evolution of differential amino acid effector regulation in plant chorismate mutases (2014), J. Biol. Chem., 289, 28619-28628 .
[Burschowsky 2014] Burschowsky, D.; van Eerde, A.; Oekvist, M.; Kienhoefer, A.; Kast, P.; Hilvert, D.; Krengel, U. Electrostatic transition state stabilization rather than reactant destabilization provides the chemical basis for efficient chorismate mutase catalysis (2014), Proc. Natl. Acad. Sci. USA, 111, 17516-17521 .
[Pratap 2017] Pratap, S.; Dev, A.; Kumar, V.; Yadav, R.; Narwal, M.; Tomar, S.; Kumar, P. Structure of chorismate mutase-like domain of DAHPS from Bacillus subtilis complexed with novel inhibitor reveals conformational plasticity of active site (2017), Sci. Rep., 7, 6364 .